A lipid-related gene of Caenorhabditis elegans (LIPID MAPS Proteome Database).

EC Number: 3.1.1.-
Function: Putative phospholipase. {ECO:0000250}.
Similarity: Belongs to the phospholipase B-like family. {ECO:0000305}.
Subcellular Location: Secreted {ECO:0000305}.
Reactome pathways: Acyl chain remodelling of PC; Acyl chain remodelling of PE; Acyl chain remodelling of PI; Hydrolysis of LPC
GO function: hydrolase activity (IEA)
GO process: lipid catabolic process (IEA)
GO component: extracellular region (IEA)
Domains: Phospholipase B-like

Together, these records describe Y54F10AM.8, Protein Y54F10AM.8 (Caenorhabditis elegans).